Pathway figure: Immune signaling pathway of infected cells
Paper: Mucosal immune response in biology, disease prevention and treatment. Xiaoxue Zhou, et al. Signal Transduct Target Ther. 2025;10(NA). PMC11707400, F5
Text mining of the figure suggests these Homo sapiens genes: TMPRSS2, CGAS, ACE2, TLR2, TLR6, TLR1, TLR4, IFNR, MYD88, TLR9, TLR7, TLR8, TRAF6, TRAF3, IRF7, IRF3

Caption: Immune signaling pathway of infected cells. Transmembrane protease serine 2 primes the severe acute respiratory syndrome coronavirus-2 (SARS-CoV-2) spike (S) protein. The activated S protein binds to angiotensin converting enzyme-2 (ACE2), resulting in membrane fusion. Thereafter, SARS-CoV-2 RNA chain invades the cells and replicates. The binding of ACE2 to the S protein is blocked, resulting in mitochondrial damage and mitochondrial DNA (mtDNA) leakage. S proteins can activate Toll-like receptor (TLR) 2 and 4 on the cell surface, whereas ssRNA and CpGDNA can activate endosomal TLR7/8 and TLR9, thereby activating the nuclear factor kappa light chain enhancer of activated B cells (NF-κB) pathway and TRAF6 by MyD88 dependent pathway. TLR3 binds to dsRNA and activate TRAF3 and TRAF6 by MyD88 independent pathway, thereby activating interferon regulating factor (IRF) 3 and 7. MtDNA activates the cGAS-STING pathway, which in turn activates the NF-κB pathway and IRF3. NF- κB pathway regulates the expression of various cytokines and chemokines, whereas IRF3 and IRF7 regulate the expression of type I interferon. Secreted tissue-necrosis factor-alpha (TNF- α) binding to TNF receptor cell surface activates the TNF pathway and enhances the NF- κB pathway. Interferon-1 and Interleukin-6 bind to responsive receptors to activate the JAK/STAT pathway, thereby promoting the secretion of proinflammatory factors. SARS-CoV-2 accessory proteins participate in the regulation of cellular immune signal transduction. Non-structural protein (NSP)-5 and ORF7a can activate NF- κB pathway; 3CL, ORF3a, ORF9b, and ORF10 can inhibit the activation of SRING protein, whereas ORF9b and NSP7 can inhibit the activation of TRAF3
